Left side:
- N(2)-(1-hydroxy-2-oxopropyl)-GTP [N2-(1-hydroxy-2-oxopropyl)-GTP(4−)]: CHEBI:141570; formula C13H16N5O16P3, charge -4; SMILES CC(=O)C(O)Nc1nc2c(ncn2[C@@H]2O[C@H](COP(=O)([O-])OP(=O)([O-])OP(=O)([O-])[O-])[C@@H](O)[C@H]2O)c(=O)[nH]1
- H2O [water]: CHEBI:15377; formula H2O, charge 0; SMILES O
Right side:
- lactate: CHEBI:24996; formula C3H5O3, charge -1; SMILES CC(O)C(=O)[O-]
- GTP [GTP(4−)]: CHEBI:37565; formula C10H12N5O14P3, charge -4; SMILES Nc1nc2c(ncn2[C@@H]2O[C@H](COP(=O)([O-])OP(=O)([O-])OP(=O)([O-])[O-])[C@@H](O)[C@H]2O)c(=O)[nH]1
- H(+) [hydron]: CHEBI:15378; formula H, charge 1; SMILES [H+]
Reaction SMILES (left to right): CC(=O)C(O)N/C1=N/C2=C(N=CN2[C@@H]2O[C@H](COP(=O)([O-])OP(=O)([O-])OP(=O)([O-])[O-])[C@@H](O)[C@H]2O)C(=O)N1.[H]O[H]>>CC(O)C(=O)[O-].NC1=NC2=C(N=CN2[C@@H]2O[C@H](COP(=O)([O-])OP(=O)([O-])OP(=O)([O-])[O-])[C@@H](O)[C@H]2O)C(=O)N1.[H+]
Status: approved, chemically balanced.

Enzymes curated in Swiss-Prot (52 proteins, 50 organisms):
- Escherichia coli (strain K12): hchA, Protein/nucleic acid deglycase 1 (P31658; experimental; PMID:28596309); yhbO, Protein/nucleic acid deglycase 2 (P45470; experimental; PMID:28596309); yajL, Protein/nucleic acid deglycase 3 (Q46948; experimental; PMID:28596309)
- Homo sapiens (Human): PARK7, Parkinson disease protein 7 (Q99497; experimental; PMID:28596309)
- Bos taurus (Bovine): PARK7, Parkinson disease protein 7 homolog (Q5E946; by similarity)
- Chlorocebus aethiops (Green monkey) (Cercopithecus aethiops): PARK7, Parkinson disease protein 7 homolog (Q95LI9; by similarity)
- Danio rerio (Zebrafish) (Brachydanio rerio): park7, Parkinson disease protein 7 homolog (Q5XJ36; by similarity)
- Escherichia coli (strain 55989 / EAEC): hchA, Protein/nucleic acid deglycase HchA (B7L8Y4; by sequence model)
- Escherichia coli (strain ATCC 8739 / DSM 1576 / NBRC 3972 / NCIMB 8545 / WDCM 00012 / Crooks): hchA, Protein/nucleic acid deglycase HchA (B1IZU5; by sequence model)
- Escherichia coli (strain K12 / DH10B): hchA, Protein/nucleic acid deglycase HchA (B1X6B7; by sequence model)
- Escherichia coli (strain K12 / MC4100 / BW2952): hchA, Protein/nucleic acid deglycase HchA (C4ZQN7; by sequence model)
- Escherichia coli (strain SE11): hchA, Protein/nucleic acid deglycase HchA (B6I112; by sequence model)
- Escherichia coli (strain SMS-3-5 / SECEC): hchA, Protein/nucleic acid deglycase HchA (B1LQP2; by sequence model)
- Escherichia coli (strain UTI89 / UPEC): hchA, Protein/nucleic acid deglycase HchA (Q1RAH5; by sequence model)
- Escherichia coli O139:H28 (strain E24377A / ETEC): hchA, Protein/nucleic acid deglycase HchA (A7ZN88; by sequence model)
- Escherichia coli O157:H7: hchA, Protein/nucleic acid deglycase HchA (Q8XB78; by sequence model)
- Escherichia coli O157:H7 (strain EC4115 / EHEC): hchA, Protein/nucleic acid deglycase HchA (B5YSJ3; by sequence model)
- Escherichia coli O17:K52:H18 (strain UMN026 / ExPEC): hchA, Protein/nucleic acid deglycase HchA (B7NBV8; by sequence model)
- Escherichia coli O1:K1 / APEC: hchA, Protein/nucleic acid deglycase HchA (A1ACB2; by sequence model)
- Escherichia coli O45:K1 (strain S88 / ExPEC): hchA, Protein/nucleic acid deglycase HchA (B7MCM0; by sequence model)
- Escherichia coli O6:H1 (strain CFT073 / ATCC 700928 / UPEC): hchA, Protein/nucleic acid deglycase HchA (P59331; by sequence model)
- Escherichia coli O6:K15:H31 (strain 536 / UPEC): hchA, Protein/nucleic acid deglycase HchA (Q0TGM8; by sequence model)
- Escherichia coli O7:K1 (strain IAI39 / ExPEC): hchA, Protein/nucleic acid deglycase HchA (B7NRB5; by sequence model)
- Escherichia coli O8 (strain IAI1): hchA, Protein/nucleic acid deglycase HchA (B7M3A5; by sequence model)
- Escherichia coli O81 (strain ED1a): hchA, Protein/nucleic acid deglycase HchA (B7MWF3; by sequence model)
- Escherichia coli O9:H4 (strain HS): hchA, Protein/nucleic acid deglycase HchA (A8A1G6; by sequence model)
- Gallus gallus (Chicken): PARK7, Protein/nucleic acid deglycase DJ-1 (Q8UW59; by similarity)
- Mesocricetus auratus (Golden hamster): PARK7, Parkinson disease protein 7 homolog (Q7TQ35; by similarity)
- Mus musculus (Mouse): Park7, Parkinson disease protein 7 homolog (Q99LX0; by similarity)
- Pseudomonas aeruginosa (strain ATCC 15692 / DSM 22644 / CIP 104116 / JCM 14847 / LMG 12228 / 1C / PRS 101 / PAO1): hchA, Protein/nucleic acid deglycase HchA (Q9I4K0; by sequence model)
- Pseudomonas aeruginosa (strain LESB58): hchA, Protein/nucleic acid deglycase HchA (B7UX51; by sequence model)
- Pseudomonas aeruginosa (strain UCBPP-PA14): hchA, Protein/nucleic acid deglycase HchA (Q02IV5; by sequence model)
- Rattus norvegicus (Rat): Park7, Parkinson disease protein 7 homolog (O88767; by similarity)
- Salmonella typhimurium (strain LT2 / SGSC1412 / ATCC 700720): yajL, Protein/nucleic acid deglycase YajL (P55880; by similarity)
- Shigella boydii serotype 18 (strain CDC 3083-94 / BS512): hchA, Protein/nucleic acid deglycase HchA (B2TWL8; by sequence model)
- Shigella flexneri: hchA, Protein/nucleic acid deglycase HchA (P59332; by sequence model)
- Shigella flexneri serotype 5b (strain 8401): hchA, Protein/nucleic acid deglycase HchA (Q0T3G3; by sequence model)
- Shigella sonnei (strain Ss046): hchA, Protein/nucleic acid deglycase HchA (Q3Z0M5; by sequence model)
- Staphylococcus aureus (strain COL): hchA, Protein/nucleic acid deglycase HchA (Q5HIC4; by sequence model)
- Staphylococcus aureus (strain JH1): hchA, Protein/nucleic acid deglycase HchA (A6TZ28; by sequence model)
- Staphylococcus aureus (strain JH9): hchA, Protein/nucleic acid deglycase HchA (A5IQA5; by sequence model)
- Staphylococcus aureus (strain MRSA252): hchA, Protein/nucleic acid deglycase HchA (Q6GJB7; by sequence model)
- Staphylococcus aureus (strain MSSA476): hchA, Protein/nucleic acid deglycase HchA (Q6GBT6; by sequence model)
- Staphylococcus aureus (strain MW2): hchA, Protein/nucleic acid deglycase HchA (Q8NXY2; by sequence model)
- Staphylococcus aureus (strain Mu3 / ATCC 700698): hchA, Protein/nucleic acid deglycase HchA (A7WYY0; by sequence model)
- Staphylococcus aureus (strain Mu50 / ATCC 700699): hchA, Protein/nucleic acid deglycase HchA (P64312; by sequence model)
- Staphylococcus aureus (strain N315): hchA, Protein/nucleic acid deglycase HchA (P64313; by sequence model)
- Staphylococcus aureus (strain NCTC 8325 / PS 47): hchA, Protein/nucleic acid deglycase HchA (Q2G0M7; by sequence model)
- Staphylococcus aureus (strain Newman): hchA, Protein/nucleic acid deglycase HchA (A6QEK3; by sequence model)
- Staphylococcus aureus (strain USA300 / TCH1516): hchA, Protein/nucleic acid deglycase HchA (A8YZP8; by sequence model)
- Staphylococcus aureus (strain USA300): hchA, Protein/nucleic acid deglycase HchA (Q2FJ89; by sequence model)
- Staphylococcus aureus (strain bovine RF122 / ET3-1): hchA, Protein/nucleic acid deglycase HchA (Q2YSB0; by sequence model)

Literature: PMID:23334546, PMID:28596309

These participants make up RHEA:57256: N(2)-(1-hydroxy-2-oxopropyl)-GTP + H2O = lactate + GTP + H(+)
